TC 5.A: Transmembrane 2-electron transfer carriers

Two electrons (an electron pair) are transferred across the membrane simultaneously from an electron donor on one side of the membrane to an electron acceptor on the other side. Enhanced bidirectional extracellular electron transfer can be based on a biointerface interaction of a conjugated polymers-bacteria biohybrid system (Zhang et al. 2023).

5.A.1  The Disulfide Bond Oxidoreductase D (DsbD) Family
5.A.2  The Disulfide Bond Oxidoreductase B (DsbB) Family
5.A.3  The Prokaryotic Molybdopterin-containing Oxidoreductase (PMO) Family